Curated chemical-gene interactions, Comparative Toxicogenomics Database
Organism: Rattus norvegicus

Interactions in context:
- [the compound co-treated with CGA protein] results in decreased expression of CYP17A1 protein (PMID 19603415)
- [[the compound co-treated with CGA protein] results in decreased expression of CYP17A1 protein] which results in increased secretion of Progesterone (PMID 19603415)

Effects on cell and tissue processes:
- the compound results in decreased xenobiotic metabolic process, in Hepatocytes, Cell Line, Tumor (PMID 27159630)
- [the compound results in decreased xenobiotic metabolic process] which results in decreased alkylation of 3-cyano-7-ethoxycoumarin, in Hepatocytes, Cell Line, Tumor (PMID 27159630)

Compound: 3,4',5-trimethoxystilbene (MeSH C497286)
